Category: Membrane-bound methyltransferases
Organism: Homo sapiens
Source: HGNC, mainclass

Members (3):
ICMT, NRM, PEMT